Type: protein
Organism: Homo sapiens

Curated causal relations that act on it:
Erlin (complex: ERLIN1, ERLIN2) destabilizes [this protein] by binding.
  Evidence (PMID 19240031; Rattus fuscipes, Rat-1 cell): Here we report that the ER membrane protein SPFH1 and its homolog SPFH2 form a heteromeric approximately 2 MDa complex that binds to IP(3)R tetramers immediately after their activation and is required for their processing. The complex is ring-shaped (diameter approximately 250A(),) and RNA interference-mediated depletion of SPFH1 and SPFH2 blocks IP(3)R polyubiquitination and degradation.

CAMK2D (Calcium/calmodulin-dependent protein kinase type II subunit delta) down-regulates the activity of [this protein] by phosphorylation at Ser150 (EKNAMRVsLDAAGNE).
  Evidence (PMID 23019322; Chlorocebus aethiops, COS-1 cell): Phopho-specific antibodies demonstrate that InsP(3)R2 Ser-150 is phosphorylated in vivo by CaMKIIδ. The results of this study show that serine 150 of the InsP(3)R2 is phosphorylated by CaMKII and results in a decrease in the channel open probability.

RNF170 (E3 ubiquitin-protein ligase RNF170) down-regulates the activity of [this protein] by polyubiquitination.
  Evidence (PMID 21610068; Homo sapiens, HeLa cell): In summary, here we present evidence that RNF170 is an E3 ligase that mediates IP3 receptor ubiquitination and processing by the UPP and that it is recruited to activated IP3 receptors by the erlin1/2 complex to which it is constitutively bound.

Regulated entity: ITPR2
Identifier: Q14571
Protein name: Inositol 1,4,5-trisphosphate-gated calcium channel ITPR2